MNXR161112: Phospholipid: diacylglycerol acyltransferase (20:5(5Z,8Z,11Z,14Z,17Z)/20:5(5Z,8Z,11Z,14Z,17Z)/22:6(4Z,7Z,10Z,13Z,16Z,19Z))

Reaction: 1,2-Diacyl-sn-glycerol(20:5(5Z,8Z,11Z,14Z,17Z)/20:5(5Z,8Z,11Z,14Z,17Z)) (MNXM1091561) + Phosphatidylethanolamine(20:5(5Z,8Z,11Z,14Z,17Z)/22:6(4Z,7Z,10Z,13Z,16Z,19Z)) (MNXM1093908) = 1-20:5(5Z,8Z,11Z,14Z,17Z)-2-lysophosphatidylethanolamine (MNXM1091657) + Triacylglycerol (20:5(5Z,8Z,11Z,14Z,17Z)/20:5(5Z,8Z,11Z,14Z,17Z)/22:6(4Z,7Z,10Z,13Z,16Z,19Z)) (MNXM1094233)
Not balanced or not checked.
Compounds:
- 1,2-Diacyl-sn-glycerol(20:5(5Z,8Z,11Z,14Z,17Z)/20:5(5Z,8Z,11Z,14Z,17Z)) (MNXM1091561; biggM:12dgr205n3)
- Phosphatidylethanolamine(20:5(5Z,8Z,11Z,14Z,17Z)/22:6(4Z,7Z,10Z,13Z,16Z,19Z)) (MNXM1093908; biggM:pe205n3226n3)
- 1-20:5(5Z,8Z,11Z,14Z,17Z)-2-lysophosphatidylethanolamine (MNXM1091657; biggM:1agpe205)
- Triacylglycerol (20:5(5Z,8Z,11Z,14Z,17Z)/20:5(5Z,8Z,11Z,14Z,17Z)/22:6(4Z,7Z,10Z,13Z,16Z,19Z)) (MNXM1094233; biggM:tag205n3205n3226n3)

The same reaction in each source database:
- BiGG PLDAGAT_EPA_EPA_DHA_PE_14_c (Phospholipid: diacylglycerol acyltransferase (20:5(5Z,8Z,11Z,14Z,17Z)/20:5(5Z,8Z,11Z,14Z,17Z)/22:6(4Z,7Z,10Z,13Z,16Z,19Z))): 1-20:5(5Z,8Z,11Z,14Z,17Z)-2-lysophosphatidylethanolamine + Triacylglycerol (20:5(5Z,8Z,11Z,14Z,17Z)/20:5(5Z,8Z,11Z,14Z,17Z)/22:6(4Z,7Z,10Z,13Z,16Z,19Z)) = 1,2-Diacyl-sn-glycerol(20:5(5Z,8Z,11Z,14Z,17Z)/20:5(5Z,8Z,11Z,14Z,17Z)) + Phosphatidylethanolamine(20:5(5Z,8Z,11Z,14Z,17Z)/22:6(4Z,7Z,10Z,13Z,16Z,19Z))
